Target: PON2
Organism: Homo sapiens
Identifier: Q15165
Protein name: Serum paraoxonase/arylesterase 2

Regulation collected from pathway and interaction resources:
1. AR (Androgen receptor) regulates transcription of PON2 [HTRIdb; PMID 20610535]
2. NFKBIA (NF-kappa-B inhibitor alpha) induces transcription of PON2 [TRRUST; PMID 19401157]
3. SREBF2 (Sterol regulatory element-binding protein 2) induces transcription of PON2 [ExTRI, NTNU.Curated, SIGNOR, TRRUST, DoRothEA confidence D; PMID 19497963]

Intercellular roles and location: adhesion, cell adhesion, ecm, intracellular, plasma membrane, receptor, secreted, secreted enzyme